Caption: Expression changes of genes in TCA cycle and glyoxylate pathway under aerobic conditions. Changes were recorded as the ratio of expression in ΔarcA to that in MR-1, "--" represents unaffected by the mutation, "↑" represents up-regulated in the arcA- strain.
Paper: Probing regulon of ArcA in Shewanella oneidensis MR-1 by integrated genomic analyses. Haichun Gao, et al. BMC Genomics. 2008;9:42-42. PMC2262068, F4
Pathway figure: Expression changes of genes in TCA cycle and glyoxylate pathway under aerobic conditions
